rprA
Escherichia coli K-12 MG1655, RegulonDB 14.5

Location: 1770372-1770477, forward strand
Promoter sequences: the transcription start is the capital letter

Genes in order:
1. rprA (b4431): small regulatory RNA RprA

Transcription units:
- rprA, from promoter rprAp, start 0 from rprA, sequence ttttaaactaatgagacgaatctgatcgacgcaaaaagtccgtatgcctactattagctcAcggttataaatcaacatatt; activated by CpxR-phosphorylated, RcsB-phosphorylated. Strong evidence, PMID 11448770, 23852870, 23421615.
